Agaroses (cpd22315) in ModelSEED biochemistry

formula C24H36O19R2, charge 0; SMILES *O[C@@H]1O[C@H]2CO[C@@H]([C@@H]1O)[C@@H]2O[C@@H]1O[C@H](CO)[C@H](O)[C@H](O[C@@H]2O[C@H]3CO[C@@H]([C@@H]2O)[C@@H]3O[C@@H]2O[C@H](CO)[C@H](O)[C@H](O*)[C@H]2O)[C@H]1O

Synonyms: an agaro-oligosaccharide; an agarose

MetaCyc Agaro-oligosaccharides, Agaroses

Consumed in:
- H2O + Agaroses <=> agarotetraose (rxn17936, EC 3.2.1.158)
- H2O + Agaroses <=> Neoagaro-oligosaccharides (rxn17997, EC 3.2.1.81)
- H2O + Agaroses <=> 3,6-anhydro-alpha-L-galactopyranosyl-(1->3)-D-galactose + neoagarotetraose (rxn22889, EC 3.2.1.81)
- H2O + Agaroses <=> neoagarotetraose + neoagarohexaose (rxn22891, EC 3.2.1.81)